Pathway: protoheme biosynthesis
Organism: Agrobacterium fabrum (strain C58 / ATCC 33970) (Agrobacterium tumefaciens (strain C58))

Class: Porphyrin-containing compound metabolism

Sub-pathway: protoheme from protoporphyrin-IX
Step 1 of 1: Ferrochelatase, gene hemH (Atu3771), UniProt Q8U9F7, EC 4.98.1.1
  heme b + 2 H(+) = protoporphyrin IX + Fe(2+) [RHEA:22584]
  Location: Cytoplasm
  Evidence for the pathway: by sequence model
